# compound 5g [PMID: 21571530]
Type: synthetic organic

Targets:
- succinate receptor [Sucnr1] (antagonist; pIC50 6.9; rat; PMID 21571530)
- succinate receptor [SUCNR1] (antagonist; pIC50 7.5; human; PMID 21571530)